Organism: Yersinia pseudotuberculosis serotype O:1b (strain IP 31758)

Sub-pathway: succinate from succinyl-CoA (ligase route)
Step 1 of 1: Succinate--CoA ligase [ADP-forming] subunit beta, gene sucC (YpsIP31758_2879), UniProt A7FKR4, EC 6.2.1.5
  succinyl-CoA + ADP + phosphate => succinate + ATP + CoA [RHEA:17661]
  succinyl-CoA + GDP + phosphate => GTP + succinate + CoA [RHEA:22120]
  Cofactors: Mg(2+)
  Function: Succinyl-CoA synthetase functions in the citric acid cycle (TCA), coupling the hydrolysis of succinyl-CoA to the synthesis of either ATP or GTP and thus represents the only step of substrate-level phosphorylation in the TCA. The beta subunit provides nucleotide specificity of the enzyme and binds the substrate succinate, while the binding sites for coenzyme A and phosphate are found in the alpha subunit.
  Evidence for the pathway: by sequence model

Pathway: tricarboxylic acid cycle (carbohydrate metabolism) in Yersinia pseudotuberculosis serotype O:1b (strain IP 31758).
